Regulon: FnrN regulon
Organism: Novosphingobium aromaticivorans DSM 12444
Source: RegPrecise 3
Regulator type: Transcription factor
Regulation mode: activator (repressor)
Size: 12 genes in 5 operons
Method: comparative genomics reconstruction; positions are relative to the first gene's start codon
Biological process: Oxidative stress response; Nitrogen fixation
Effector: Oxygen
Regulator family: CRP
Regulator locus tag: Saro_2581
Regulog: FnrN - Sphingomonadales

Regulated operons:
Operon fnrN
  Site: GTTTTGACATCCGTCAACGC at -232 (score 4.6)
  fnrN (Saro_2581): Nitrogen fixation and oxygen response transcriptional regulator FnrN, Crp family
Operon ompW
  Sites: ACATTGACCCTTGTCAAATA at -179 (score 4.9); TTTTTGCGCTCCGTCAATGT at -112 (score 4.6)
  ompW (Saro_2579): Outer membrane protein W precursor
Operon uspA
  Site: AATTTGACGTGGATCATGGT at -71 (score 4.3)
  uspA (Saro_0571): Predicted universal stress protein UspA
Operon hemN
  Site: AATTTGCCATATCTCAATGC at -68 (score 4.9)
  hemN (Saro_2569): Coproporphyrinogen III oxidase, oxygen-independent (EC 1.3.99.22)
Operon ccoN-ccoO-ccoQ-ccoP-ccoG-ccoH-ccoI-ccoS
  Sites: ACATTGACGGAGCGCAAAAA at -144 (score 4.6); TATTTGACAAGGGTCAATGT at -77 (score 4.9)
  ccoN (Saro_2578): Cytochrome c oxidase subunit CcoN (EC 1.9.3.1)
  ccoO (Saro_2577): Cytochrome c oxidase subunit CcoO (EC 1.9.3.1)
  ccoQ (Saro_2576): Cytochrome c oxidase subunit CcoQ (EC 1.9.3.1)
  ccoP (Saro_2575): Cytochrome c oxidase subunit CcoP (EC 1.9.3.1)
  ccoG (Saro_2574): Type cbb3 cytochrome oxidase biogenesis protein CcoG, involved in Cu oxidation
  ccoH (Saro_2573): Type cbb3 cytochrome oxidase biogenesis protein CcoH
  ccoI (Saro_2572): Type cbb3 cytochrome oxidase biogenesis protein CcoI; Copper-translocating P-type ATPase (EC 3.6.3.4)
  ccoS (Saro_2571): Type cbb3 cytochrome oxidase biogenesis protein CcoS, involved in heme b insertion
